# PPP1R14C
Organism: Homo sapiens
Identifier: Q8TAE6
Protein name: Protein phosphatase 1 regulatory subunit 14C

Regulation collected from pathway and interaction resources:
- ILK (Scaffold protein ILK) activates PPP1R14C [HPRD, PhosphoNetworks, PhosphoSite, SIGNOR, Wang, iPTMnet, phosphoELM; PMID 11812771, 12804574]
- Signalling regulators without a cited paper, each acts on PPP1R14C: PRKACA [HPRD, PhosphoSite, iPTMnet, phosphoELM]; STK24, STK26 [PhosphoSite, iPTMnet]
- AR (Androgen receptor) regulates transcription of PPP1R14C [HTRIdb; PMID 20610535]
- Phosphorylation at Thr73 by ILK [HPRD, KEA, PhosphoNetworks, PhosphoSite, SIGNOR, phosphoELM; PMID 11812771, 12804574]; PRKACA [HPRD, PhosphoSite, phosphoELM]; STK24 [PhosphoSite]; STK26 [PhosphoSite]

Intercellular roles and location: intracellular